Mg(2+)(in) = Mg(2+)(out)
Rhea reaction RHEA:29827

Participants:
- Mg(2+) [magnesium(2+)] (inside): CHEBI:18420; formula Mg, charge 2; SMILES [Mg+2]
- Mg(2+) [magnesium(2+)] (outside): CHEBI:18420; formula Mg, charge 2; SMILES [Mg+2]
Reaction SMILES (left to right): [Mg+2]>>[Mg+2]
Status: approved, transport across a membrane, chemically balanced.
Cross-references: Reactome R-HSA-426223.2; Reactome R-HSA-442661.4; Reactome R-HSA-5336453.2; Reactome R-HSA-5336454.2; Reactome R-HSA-5336466.2; Reactome R-HSA-5339528.2; Reactome R-HSA-5339538.2; EcoCyc TRANS-RXN-141; MetaCyc TRANS-RXN-141

Enzymes curated in Swiss-Prot (138 proteins, 54 organisms):
- Helicobacter pylori (strain ATCC 700392 / 26695) (Campylobacter pylori): corA, Magnesium transport protein CorA (O25901; experimental; PMID:12065537)
- Homo sapiens (Human): TMEM150C, Transmembrane protein 150C (B9EJG8; by similarity); TRPA1, Transient receptor potential cation channel subfamily A member 1 (O75762; experimental; PMID:21195050, PMID:33152265); VDAC1, Non-selective voltage-gated ion channel VDAC1 (P21796; by similarity); GRIA1, Glutamate receptor 1 (P42261; by similarity); HTR3A, 5-hydroxytryptamine receptor 3A (P46098; experimental; PMID:9950429); GRIA4, Glutamate receptor 4 (P48058; by similarity); CLDN10, Claudin-10 (P78369; experimental; PMID:19383724); NIPAL4, Magnesium transporter NIPA4 (Q0D2K0; by similarity); TMEM63B, Mechanosensitive cation channel TMEM63B (Q5T3F8; by similarity); NIPAL1, Magnesium transporter NIPA3 (Q6NVV3; by similarity); NIPA1, Magnesium transporter NIPA1 (Q7RTP0; by similarity); PKD1L3, Polycystin-1-like protein 3 (Q7Z443; experimental; PMID:23212381); TRPM1, Transient receptor potential cation channel subfamily M member 1 (Q7Z4N2; experimental; PMID:21278253); CALHM1, Calcium homeostasis modulator protein 1 (Q8IU99; experimental; PMID:23300080); CLDN19, Claudin-19 (Q8N6F1; curator inference; PMID:18188451); NIPA2, Magnesium transporter NIPA2 (Q8N8Q9; experimental; PMID:25347071); TRPV1, Transient receptor potential cation channel subfamily V member 1 (Q8NER1; by similarity); TRPV3, Transient receptor potential cation channel subfamily V member 3 (Q8NET8; by similarity); PIEZO1, Piezo-type mechanosensitive ion channel component 1 (Q92508; experimental; PMID:25955826); SLC41A2, Solute carrier family 41 member 2 (Q96JW4; experimental; PMID:16984228); TRPM7, Transient receptor potential cation channel subfamily M member 7 (Q96QT4; experimental; PMID:11385574, PMID:12887921, PMID:35561741); TRPM6, Transient receptor potential cation channel subfamily M member 6 (Q9BX84; experimental; PMID:14576148, PMID:16636202); MCOLN1, Mucolipin-1 (Q9GZU1; by similarity); CHRNA10, Neuronal acetylcholine receptor subunit alpha-10 (Q9GZZ6; by similarity); TRPM3, Transient receptor potential cation channel subfamily M member 3 (Q9HCF6; by similarity); PKD2L1, Polycystin-2-like protein 1 (Q9P0L9; experimental; PMID:11959145, PMID:23212381); CHRNA9, Neuronal acetylcholine receptor subunit alpha-9 (Q9UGM1; by similarity); CLDN16, Claudin-16 (Q9Y5I7; experimental; PMID:16234325, PMID:16528408, PMID:18188451); TRPV2, Transient receptor potential cation channel subfamily V member 2 (Q9Y5S1; experimental; PMID:10201375)
- Methanocaldococcus jannaschii (strain ATCC 43067 / DSM 2661 / JAL-1 / JCM 10045 / NBRC 100440) (Methanococcus jannaschii): corA, Cobalt/magnesium transport protein CorA (Q58439; experimental; PMID:10748031, PMID:9573171)
- Methanoculleus thermophilus (Methanogenium thermophilicum): corB, Magnesium transporter CorB (A0A1G8XA46; experimental; PMID:34188059)
- Mus musculus (Mouse): Pkd2l1, Polycystin-2-like protein 1 (A2A259; experimental; PMID:18535624); Calhm1, Calcium homeostasis modulator protein 1 (D3Z291; by similarity); Piezo1, Piezo-type mechanosensitive ion channel component 1 (E2JF22; experimental; PMID:20813920); Trpm3, Transient receptor potential cation channel subfamily M member 3 (J9SQF3; experimental; PMID:20401728); Gria1, Glutamate receptor 1 (P23818; by similarity); Htr3a, 5-hydroxytryptamine receptor 3A (P23979; by similarity); Pkd1l3, Polycystin-1-like protein 3 (Q2EG98; experimental; PMID:18535624, PMID:34381056); Trpm1, Transient receptor potential cation channel subfamily M member 1 (Q2TV84; by similarity); Tmem63b, Mechanosensitive cation channel TMEM63B (Q3TWI9; experimental; PMID:32375046); Vdac1, Non-selective voltage-gated ion channel VDAC1 (Q60932; by similarity); Trpv1, Transient receptor potential cation channel subfamily V member 1 (Q704Y3; by similarity); Nipa1, Magnesium transporter NIPA1 (Q8BHK1; experimental; PMID:17166836); Trpa1, Transient receptor potential cation channel subfamily A member 1 (Q8BLA8; by similarity); Nipal1, Magnesium transporter NIPA3 (Q8BMW7; experimental; PMID:18667602); Slc41a2, Solute carrier family 41 member 2 (Q8BYR8; experimental; PMID:15809054); Nipal4, Magnesium transporter NIPA4 (Q8BZF2; experimental; PMID:18667602); Tmem150c, Transmembrane protein 150C (Q8C8S3; experimental; PMID:27321926); Trpm6, Transient receptor potential cation channel subfamily M member 6 (Q8CIR4; experimental; PMID:28821869); Trpv3, Transient receptor potential cation channel subfamily V member 3 (Q8K424; experimental; PMID:12016205); Mcoln3, Mucolipin-3 (Q8R4F0; experimental; PMID:17989217); Trpm7, Transient receptor potential cation channel subfamily M member 7 (Q923J1; experimental; PMID:11385574); Cldn16, Claudin-16 (Q925N4; experimental; PMID:17442678, PMID:28028216); Mcoln1, Mucolipin-1 (Q99J21; experimental; PMID:17989217); Cldn19, Claudin-19 (Q9ET38; curator inference; PMID:19706394); Nipa2, Magnesium transporter NIPA2 (Q9JJC8; experimental; PMID:18667602); Trpv2, Transient receptor potential cation channel subfamily V member 2 (Q9WTR1; by similarity); Cldn10, Claudin-10 (Q9Z0S6; experimental; PMID:19383724); Gria4, Glutamate receptor 4 (Q9Z2W8; by similarity)
- Oryza sativa subsp. japonica (Rice): HKT2, Cation transporter HKT2;4 (Q8L4K5; experimental; PMID:20351263, PMID:21610181)
- Rattus norvegicus (Rat): Tmem150c, Transmembrane protein 150C (B5DFH9; by similarity); Trpv1, Transient receptor potential cation channel subfamily V member 1 (O35433; experimental; PMID:9349813); Gria1, Glutamate receptor 1 (P19490; experimental; PMID:11773314, PMID:1709304); Gria4, Glutamate receptor 4 (P19493; experimental; PMID:1370372); Htr3a, 5-hydroxytryptamine receptor 3A (P35563; by similarity); Chrna9, Neuronal acetylcholine receptor subunit alpha-9 (P43144; experimental; PMID:12117536); Piezo1, Piezo-type mechanosensitive ion channel component 1 (Q0KL00; by similarity); Trpm1, Transient receptor potential cation channel subfamily M member 1 (Q2WEA5; by similarity); Cldn19, Claudin-19 (Q5QT56; by similarity); Trpa1, Transient receptor potential cation channel subfamily A member 1 (Q6RI86; by similarity); Cldn16, Claudin-16 (Q91Y55; curator inference; PMID:15496416); Trpm7, Transient receptor potential cation channel subfamily M member 7 (Q925B3; by similarity); Chrna10, Neuronal acetylcholine receptor subunit alpha-10 (Q9JLB5; experimental; PMID:12117536); Trpv2, Transient receptor potential cation channel subfamily V member 2 (Q9WUD2; experimental; PMID:10201375); Vdac1, Non-selective voltage-gated ion channel VDAC1 (Q9Z2L0; curator inference; PMID:11485562)
- Salmonella typhimurium (strain LT2 / SGSC1412 / ATCC 700720): corA, Magnesium transport protein CorA (P0A2R8; experimental; PMID:2670893, PMID:3536881)
- Tepidiphilus thermophilus: corB, Magnesium transporter CorB (A0A0K6IWT9; experimental; PMID:34188059)
- Thermotoga maritima (strain ATCC 43589 / DSM 3109 / JCM 10099 / NBRC 100826 / MSB8): corA, Cobalt/magnesium transport protein CorA (Q9WZ31; experimental; PMID:18276588, PMID:22722933, PMID:23112165)
- Thermus thermophilus (strain ATCC 27634 / DSM 579 / HB8): mgtE, Magnesium transporter MgtE (Q5SMG8; experimental; PMID:17700703, PMID:19798051, PMID:25367295, PMID:33905418)
- Bacillus subtilis (strain 168): mgtE, Magnesium transporter MgtE (O34442; by similarity); corA, Magnesium transport protein CorA (P40948; by similarity)
- Blochmanniella floridana: corA, Magnesium transport protein CorA (Q7VRM7; by similarity)
- Blochmanniella pennsylvanica (strain BPEN): corA, Magnesium transport protein CorA (Q491Z9; by similarity)
- Bos taurus (Bovine): TMEM150C, Transmembrane protein 150C (A5D7C9; by similarity); VDAC1, Non-selective voltage-gated ion channel VDAC1 (P45879; by similarity); NIPA2, Magnesium transporter NIPA2 (Q3SWX0; by similarity); CLDN10, Claudin-10 (Q5E9L0; by similarity); CLDN16, Claudin-16 (Q9XT98; by similarity)
- Callithrix jacchus (White-tufted-ear marmoset) (Simia Jacchus): MCOLN3, Mucolipin-3 (F6RG56; by similarity)
- Campylobacter jejuni (strain RM1221): corA, Magnesium transport protein CorA (Q5HV55; by similarity)
- Campylobacter jejuni subsp. jejuni serotype O:2 (strain ATCC 700819 / NCTC 11168): corA, Magnesium transport protein CorA (Q9PPI1; by similarity)
- Candida albicans (strain SC5314 / ATCC MYA-2876) (Yeast): CAALFM_C210720CA, Probable magnesium transporter (Q5A5P7; by similarity)
- Canis lupus familiaris (Dog) (Canis familiaris): TRPV1, Transient receptor potential cation channel subfamily V member 1 (Q697L1; by similarity)
- Cavia porcellus (Guinea pig): HTR3A, 5-hydroxytryptamine receptor 3A (O70212; by similarity); Trpv1, Transient receptor potential cation channel subfamily V member 1 (Q6R5A3; by similarity)
- Enterococcus faecalis (strain ATCC 700802 / V583): mgtE, Magnesium transporter MgtE (Q830V1; by similarity)
- Escherichia coli (strain K12): corA, Magnesium transport protein CorA (P0ABI4; curator inference; PMID:780341)
- Escherichia coli O157:H7: corA, Magnesium transport protein CorA (P0ABI6; by similarity)
- Escherichia coli O6:H1 (strain CFT073 / ATCC 700928 / UPEC): corA, Magnesium transport protein CorA (P0ABI5; by similarity)
- Gallus gallus (Chicken): TMEM63B, Mechanosensitive cation channel TMEM63B (A0A8V0ZB02; by similarity); SLC41A2, Solute carrier family 41 member 2 (Q5ZHX6; by similarity); CHRNA10, Neuronal acetylcholine receptor subunit alpha-10 (Q9I8C7; by similarity); CHRNA9, Neuronal acetylcholine receptor subunit alpha-9 (Q9PTS8; by similarity)
- Haemophilus ducreyi (strain 35000HP / ATCC 700724): corA, Magnesium transport protein CorA (Q7VN59; by similarity)
- Haemophilus influenzae (strain 86-028NP): corA, Magnesium transport protein CorA (Q4QLP6; by similarity)
- Haemophilus influenzae (strain ATCC 51907 / DSM 11121 / KW20 / Rd): corA, Magnesium transport protein CorA (P44998; by similarity)
- Helicobacter hepaticus (strain ATCC 51449 / 3B1): corA, Magnesium transport protein CorA (Q7VFJ7; by similarity)
- Helicobacter pylori (strain J99 / ATCC 700824) (Campylobacter pylori J99): corA, Magnesium transport protein CorA (Q9ZJP2; by similarity)
- Macaca fascicularis (Crab-eating macaque) (Cynomolgus monkey): GRIA4, Glutamate receptor 4 (Q38PU5; by similarity); GRIA1, Glutamate receptor 1 (Q38PU8; by similarity); SLC41A2, Solute carrier family 41 member 2 (Q4R335; by similarity); MCOLN1, Mucolipin-1 (Q60HE8; by similarity)
- Mannheimia succiniciproducens (strain KCTC 0769BP / MBEL55E): corA, Magnesium transport protein CorA (Q65VT3; by similarity)
- Oryctolagus cuniculus (Rabbit): Trpv1, Transient receptor potential cation channel subfamily V member 1 (Q6RX08; by similarity); VDAC1, Non-selective voltage-gated ion channel VDAC1 (Q9TT15; by similarity)
- Oryzias latipes (Japanese rice fish) (Japanese killifish): CALHM1, Calcium homeostasis modulator 1 (H2MCM1; by similarity)
- Ovis aries (Sheep): VDAC1, Non-selective voltage-gated ion channel VDAC1 (A0A6P7EFR0; by similarity)
- Pasteurella multocida (strain Pm70): corA, Magnesium transport protein CorA (Q9CLC4; by similarity)
- Pectobacterium atrosepticum (strain SCRI 1043 / ATCC BAA-672) (Erwinia carotovora subsp. atroseptica): corA, Magnesium transport protein CorA (Q6CZH4; by similarity)
- Photorhabdus laumondii subsp. laumondii (strain DSM 15139 / CIP 105565 / TT01) (Photorhabdus luminescens subsp. laumondii): corA, Magnesium transport protein CorA (Q7MYP0; by similarity)
- Pongo abelii (Sumatran orangutan) (Pongo pygmaeus abelii): NIPA2, Magnesium transporter NIPA2 (Q5R7Q3; by similarity); CLDN10, Claudin-10 (Q5R8E5; by similarity); NIPAL1, Magnesium transporter NIPA3 (Q5RDB8; by similarity)
- Salmonella choleraesuis (strain SC-B67): corA, Magnesium transport protein CorA (Q57HQ5; by similarity)
- Salmonella paratyphi A (strain ATCC 9150 / SARB42): corA, Magnesium transport protein CorA (Q5PKM1; by similarity)
- Salmonella typhi: corA, Magnesium transport protein CorA (P0A2R9; by similarity)
- Shigella boydii serotype 4 (strain Sb227): corA, Magnesium transport protein CorA (Q31UH1; by similarity)
- Shigella dysenteriae serotype 1 (strain Sd197): corA, Magnesium transport protein CorA (Q329Z2; by similarity)
- Shigella flexneri: corA, Magnesium transport protein CorA (P0ABI7; by similarity)
- Shigella sonnei (strain Ss046): corA, Magnesium transport protein CorA (Q3YVE9; by similarity)
- Sodalis glossinidius (strain morsitans): corA, Magnesium transport protein CorA (Q2NQF9; by similarity)
- Sus scrofa (Pig): VDAC1, Non-selective voltage-gated ion channel VDAC1 (Q9MZ16; by similarity)
- Wigglesworthia glossinidia brevipalpis: corA, Magnesium transport protein CorA (Q8D2T1; by similarity)
- Wolinella succinogenes (strain ATCC 29543 / DSM 1740 / CCUG 13145 / JCM 31913 / LMG 7466 / NCTC 11488 / FDC 602W) (Vibrio succinogenes): corA, Magnesium transport protein CorA (Q7M9C0; by similarity)
- Xenopus laevis (African clawed frog): slc41a2, Solute carrier family 41 member 2 (Q6DFC0; by similarity)
- Yersinia pestis: corA, Magnesium transport protein CorA (Q8ZAG5; by similarity)
- Yersinia pseudotuberculosis serotype I (strain IP32953): corA, Magnesium transport protein CorA (Q66FY7; by similarity)

Literature: PMID:18927203, PMID:2670893
